Adult Diffuse Large B-Cell Lymphoma
Organism: Homo sapiens
Source: DisGeNet, disease

Members (5):
- CD274, CDK2, EZH2, JAK2, PRDM11